Pathway figure: Taxane biosynthesis summary
Paper: A Novel Hydroxylation Step in the Taxane Biosynthetic Pathway: A New Approach to Paclitaxel Production by Synthetic Biology. Raul Sanchez-Muñoz, et al. Front Bioeng Biotechnol. 2020;8:410. PMC7247824, F1

Caption: Taxane biosynthesis summary. Enzymes involved in the pathway are in blue if characterized and in red if unknown. Taxadiene synthase (TXS), taxane 5α-hydroxylase (T5αOH), taxadien-5α-ol-O-acetyl-transferase (TAT), taxane 13α-hydroxylase (T13αOH), taxane 10β-hydroxylase (T10βOH), taxane 14β-hydroxylase (T14βOH), taxane 2α-hydroxylase (T2αOH) and taxane 7β-hydroxylase (T7βOH), taxane 2α-O-benzoyl transferase (TBT), 10-deacetyl-baccatin III-10-O-acetyltransferase (DBAT), phenylalanine aminomutase (PAM), 13-O-(3-amino-3-phenylpropanoyl) transferase (BAPT), 3′-N-debenzoyl-2′-deoxytaxol-N-benzoyltransferase (DBTNBT). The candidate hydroxylase TB506 is indicated in the putative site of action.
